Operon: pheP
Species: Escherichia coli K-12 MG1655
Database: RegulonDB 14.5
Location: 601959-603335, forward strand
Promoter sequences: the transcription start is the capital letter

Genes in order:
1. pheP (b0576): phenylalanine:H+ symporter PheP

Transcription units:
- pheP, from promoter phePp (sigma70), start -30 from pheP, sequence cccgtttaaccgtgtggattgtgtcttgcgacgatgggcactaaatgttaaaaggtgcccCtcaacaaaaaagacacacag; ends at a mapped terminator. Weak evidence, PMID 1711024.
